UBE2D3 (ubiquitin conjugating enzyme E2 D3)
Homo sapiens, CollecTRI2

Regulator class: candidate transcription cofactor
Content: signed links from curated resources and from text mining of abstracts (ExTRI2); counts in brackets are statements of an increase or a decrease

Activated targets (2):
- CDC25A (cell division cycle 25A): ExTRI2; PMID 27326259
- PRKDC (protein kinase, DNA-activated, catalytic subunit): ExTRI2 (5 up, 0 down); PMID 37244033

Repressed targets (3):
- CCND1 (cyclin D1): ExTRI2 (1 up, 3 down); PMID 23741361, 21044962, 27326259, 17420285
- JUN (Jun proto-oncogene, AP-1 transcription factor subunit): ExTRI2; PMID 33918729
- RIGI (RNA sensor RIG-I): ExTRI2 (1 up, 1 down); PMID 32023470, 28469175

Targets with no sign in the literature, given a positive sign by the database's default rules (3):
- RPS10 (ribosomal protein S10): ExTRI2; PMID 37059365
- RPS20 (ribosomal protein S20): ExTRI2; PMID 37059365
- TP53 (tumor protein p53): ExTRI2; PMID 21044962, 32947046
